Automatic matches of the figure's words to Homo sapiens gene names (unchecked): SHH, SMO, SUFU, GLI1, GLI2, GLI3, SNAI1, BCL2, CHSY1

Caption: Shh signaling pathway in hepatocellular carcinoma. Left (Off state): Ptch inhibits SMO activation. The signaling from SMO to Gli is blocked. SuFu binds to Gli for protein degradation via the proteasome. Therefore, the expression of Hh signaling pathway target gene turns off. Right (On state): Shh ligand bind to their receptor, PTCH. The binding of Hh ligands to PTCH weakens the inhibition of SMO and activates signal transduction via GLI transcription factor, activating downstream gene expression in cell migration/invasion/transition (SNAIL, MMPs, CHSY1), cell cycle/tumor growth (cyclin B1, CDK, Bcl2) and cancer stem cell marker (CD133). Shh, Sonic hedgehog; Ptch, protein patched homolog; SMO, smoothened homolog; Gli, glioma associated oncogene homolog; EMT, epithelial-mesenchymal transition.
Paper: Sonic Hedgehog signaling pathway as a potential target to inhibit the progression of hepatocellular carcinoma. Kuo-Shyang Jeng, et al. Oncol Lett. 2019 Nov;18(5):4377-4384. PMC6781692, Figure 1
Pathway figure: Shh signaling pathway in hepatocellular carcinoma
